A compound

Properties:
- Formula: C11H18N2O8
- Exact mass: 306.1063
- Mol weight: 306.27

Pathways:
- Biosynthesis of various siderophores (map00975)
- Metabolic pathways (map01100)
- Biosynthesis of secondary metabolites (map01110)

Modules:
- Rhizoferrin biosynthesis, ornithine + citrate => rhizoferrin (M01057)

This compound is N-Citrylornithine.
KEGG compound C23104

Cross-references:
- PubChem: 520621146
